Compound: 1-Hexadecylthio-1-deoxy-2-hexadecylphosphono-sn-glycero-3-phosphocholine
KEGG compound C04862

## Properties
* Formula: C40H86NO7P2S
* Exact mass: 786.56
* Mol weight: 787.1259

## Cross-references
* PubChem: 7417
* ChEBI: 28781
* NIKKAJI: J2.756.300G
